btg family proteins and cell cycle regulation

Organism: Homo sapiens
Source: BioCarta (as imported by the Pathway Interaction Database) btg2pathway

Outcomes:
- G1/S transition of mitotic cell cycle: activators (+): RB (RB1) {active}
- G1/S transition of mitotic cell cycle: activators (+): CAF1

Steps (the source gives no order; links and order are inferred where one step's product is used by another):

Step 1. Gene expression
Product: BTG2
Activators (+): p53 (TP53) [nucleus]
Next: step 2, step 3, step 4, step 5

Step 2.
Equation: PRMT1 -> PRMT1 {active}
Catalyst: BTG2

Step 3.
Equation: HOXB9 -> HOXB9 {active}
Catalyst: BTG2

Step 4.
Equation: CYCLIN D1 (CCND1) -> CYCLIN D1 (CCND1) {inactive}
Catalyst: BTG2

Step 5.
Equation: CAF1 -> CAF1 {inactive}
Catalyst: BTG2
Where:
  CAF1 = complex of chromatin assembly factor 1 subunit C (p50), CAF1p150 (CHAF1A), chromatin assembly factor 1 subunit B (p60) (CHAF1B)
  CAF1 {inactive} = complex of chromatin assembly factor 1 subunit C (p50), CAF1p150 (CHAF1A), chromatin assembly factor 1 subunit B (p60) (CHAF1B)

Step 6.
Equation: RB (RB1) -> RB (RB1) {active}
Catalyst: CYCLIN D1 (CCND1)
Next: G1/S transition of mitotic cell cycle

Step 7.
Equation: PRMT1 -> PRMT1 {active}
Catalyst: BTG1

Step 8.
Equation: CAF1 -> CAF1 {inactive}
Catalyst: BTG1

Genes (9): BTG1, BTG2, CCND1, CHAF1A, CHAF1B, HOXB9, PRMT1, RB1, TP53